Pathway figure: Mechanism of TGFB activates cancer metastasis potential by inducing metabolic reprogramming and bioenergetic adaptation
Paper: TGF-β secreted by cancer cells-platelets interaction activates cancer metastasis potential by inducing metabolic reprogramming and bioenergetic adaptation. Chunlian Zhong, et al. J Cancer. 2025;16(4). PMC11786022, F7
Automatic matches of the figure's words to Homo sapiens gene names (unchecked): CDK2, CDK4, CDK6, CDK1, HK1, FN1, CDH1

Caption: Schematic diagram of the mechanism of TGF-β activates cancer metastasis potential by inducing metabolic reprogramming and bioenergetic adaptation. Platelet-CTCs interactions lead to the secretion of TGF-β, which triggers the activation of PI3K-AKT and Smad signaling pathways, thereby inducing EMT in HCT116 cells (depicted in the blue section), ultimately transforming them into highly metastatic HCT116 (H-HCT116) cells (depicted in the pink section). On the one hand, TGF-β stimulates the expression of HK1 and HK2 in CTCs by activating the AKT signaling pathway, inducing metabolic reprogramming in them. H-HCT116 cells can compensate for impaired oxidative phosphorylation (OXPHOS) energy supply caused by oligomycin A treatment by upregulating HK expression and glycolytic metabolism. On the other hand, H-HCT116 cells regulate the rate of cell division by downregulating the expression of CDK2, CDK4, and Cyclin D1 proteins while upregulating the expression of p21. This reduces cell proliferation to conserve energy for survival when OXPHOS is inhibited by oligomycin A
